[Dihydrolipoyllysine-residue acetyltransferase] S-acetyldihydrolipoyllysine
KEGG compound C16255
Also called: S-Acetyldihydrolipoamide-E; Enzyme N6-(S-acetyldihydrolipoyl)lysine

Properties:
Formula: C10H18NO2S2R

Reactions:
Pyruvate + Enzyme N6-(lipoyl)lysine <=> [Dihydrolipoyllysine-residue acetyltransferase] S-acetyldihydrolipoyllysine + CO2 (R01699, EC 1.2.4.1)
Acetyl-CoA + Enzyme N6-(dihydrolipoyl)lysine <=> CoA + [Dihydrolipoyllysine-residue acetyltransferase] S-acetyldihydrolipoyllysine (R02569, EC 2.3.1.12)
2-(alpha-Hydroxyethyl)thiamine diphosphate + Enzyme N6-(lipoyl)lysine <=> [Dihydrolipoyllysine-residue acetyltransferase] S-acetyldihydrolipoyllysine + Thiamin diphosphate (R03270, EC 1.2.4.1)

Pathways:
Glycolysis / Gluconeogenesis (map00010)
Citrate cycle (TCA cycle) (map00020)
Pyruvate metabolism (map00620)
Lipoic acid metabolism (map00785)

Modules:
Pyruvate oxidation, pyruvate => acetyl-CoA (M00307)

Comment:
Generic compound in reaction hierarchy
The acetyl thioester of the reduced lipoyllysine residue in dihydrolipoyllysine-residue acetyltransferase [EC:2.3.1.12].

Cross-references:
PubChem: 47205563
